MIR216A (Homo sapiens): relations recorded in Comparative Toxicogenomics Database

MIR216A is affected by benzo[a]pyrene [PMID 27901495]; sodium arsenite [PMID 34032870].